# Phosphoheptose isomerase (gene GMHA, UniProt Q5PF73, HMDBP14204); also called Sedoheptulose 7-phosphate isomerase

Organism: Salmonella enterica subsp. enterica serovar Paratyphi A str. ATCC 9150
EC: 5.3.1.28
Specific function: Catalyzes the isomerization of sedoheptulose 7-phosphate in D-glycero-D-manno-heptose 7-phosphate.
Domains: SIS_2 (PF13580)

## Pathways
D-glycero-D-manno-heptose 7-phosphate biosynthesis; Lipopolysaccharide biosynthesis (map00540)

## Associated metabolites
Sedoheptulose 7-phosphate

## Gene Ontology
Biological process: carbohydrate metabolic process; D-glycero-D-manno-heptose 7-phosphate biosynthetic process
Cellular component: cytoplasm
Molecular function: zinc ion binding; carbohydrate derivative binding; D-sedoheptulose 7-phosphate isomerase activity

## References
PMID 15531882